Chorismate biosynthesis in Salmonella enteritidis PT4 (strain P125109)

Class: Metabolic intermediate biosynthesis

Sub-pathway: chorismate from D-erythrose 4-phosphate and phosphoenolpyruvate
Step 2 of 7: 3-dehydroquinate synthase, gene aroB (SEN3312), UniProt B5R2D5, EC 4.2.3.4
  7-phospho-2-dehydro-3-deoxy-D-arabino-heptonate = 3-dehydroquinate + phosphate [RHEA:21968]
  Cofactors: Co(2+), Zn(2+), NAD(+)
  Location: Cytoplasm
  Evidence for the pathway: by sequence model
Step 3 of 7: 3-dehydroquinate dehydratase, gene aroD (SEN1686), UniProt B5QVU3, EC 4.2.1.10
  3-dehydroquinate = 3-dehydroshikimate + H2O [RHEA:21096]
  Function: Involved in the third step of the chorismate pathway, which leads to the biosynthesis of aromatic amino acids. Catalyzes the cis-dehydration of 3-dehydroquinate (DHQ) and introduces the first double bond of the aromatic ring to yield 3-dehydroshikimate.
  Evidence for the pathway: by sequence model
Step 4 of 7: Shikimate dehydrogenase (NADP(+)), gene aroE (SEN3229), UniProt B5R1D8, EC 1.1.1.25
  shikimate + NADP(+) = 3-dehydroshikimate + NADPH + H(+) [RHEA:17737]
  Function: Involved in the biosynthesis of the chorismate, which leads to the biosynthesis of aromatic amino acids. Catalyzes the reversible NADPH linked reduction of 3-dehydroshikimate (DHSA) to yield shikimate (SA).
  Evidence for the pathway: by sequence model
Step 4 of 7: Quinate/shikimate dehydrogenase, gene ydiB (SEN1685), UniProt B5QVU2, EC 1.1.1.282
  L-quinate + NAD(+) = 3-dehydroquinate + NADH + H(+) [RHEA:22364]
  L-quinate + NADP(+) = 3-dehydroquinate + NADPH + H(+) [RHEA:18425]
  shikimate + NADP(+) = 3-dehydroshikimate + NADPH + H(+) [RHEA:17737]
  shikimate + NAD(+) = 3-dehydroshikimate + NADH + H(+) [RHEA:17741]
  Evidence for the pathway: by sequence model
Step 5 of 7: Shikimate kinase 1, gene aroK (SEN3313), UniProt B5R2D6, EC 2.7.1.71
  shikimate + ATP = 3-phosphoshikimate + ADP + H(+) [RHEA:13121]
  Cofactors: Mg(2+)
  Location: Cytoplasm
  Function: Catalyzes the specific phosphorylation of the 3-hydroxyl group of shikimic acid using ATP as a cosubstrate.
  Evidence for the pathway: by sequence model
Step 5 of 7: Shikimate kinase 2, gene aroL (SEN0371), UniProt B5QTD7, EC 2.7.1.71
  shikimate + ATP = 3-phosphoshikimate + ADP + H(+) [RHEA:13121]
  Cofactors: Mg(2+)
  Location: Cytoplasm
  Evidence for the pathway: by sequence model
Step 6 of 7: 3-phosphoshikimate 1-carboxyvinyltransferase, gene aroA (SEN0882), UniProt B5QYQ8, EC 2.5.1.19
  3-phosphoshikimate + phosphoenolpyruvate => 5-O-(1-carboxyvinyl)-3-phosphoshikimate + phosphate [RHEA:21256]
  Location: Cytoplasm
  Function: Catalyzes the transfer of the enolpyruvyl moiety of phosphoenolpyruvate (PEP) to the 5-hydroxyl of shikimate-3-phosphate (S3P) to produce enolpyruvyl shikimate-3-phosphate and inorganic phosphate.
  Evidence for the pathway: by sequence model
Step 7 of 7: Chorismate synthase, gene aroC (SEN2366), UniProt B5R3R5, EC 4.2.3.5
  5-O-(1-carboxyvinyl)-3-phosphoshikimate = chorismate + phosphate [RHEA:21020]
  Cofactors: FMNH2
  Function: Catalyzes the anti-1,4-elimination of the C-3 phosphate and the C-6 proR hydrogen from 5-enolpyruvylshikimate-3-phosphate (EPSP) to yield chorismate, which is the branch point compound that serves as the starting substrate for the three terminal pathways of aromatic amino acid biosynthesis. This reaction introduces a second double bond into the aromatic ring system.
  Evidence for the pathway: by sequence model
